MRPS15 (mitochondrial ribosomal protein S15)
Signalling relations curated in SPIKE. Organism: Homo sapiens.

Interacts with: PTCD3 [PMID 19427859]